Ligand: L-888,607
Type: synthetic organic

Targets:
- DP2 receptor [PTGDR2] (agonist, full agonist; pKi 9.1; human; PMID 15755909)
- FP receptor [PTGFR] (agonist, full agonist; pKi 5.0; human; PMID 15755909)